One subsystem of OptFlux repository model iBif452, a genome-scale metabolic model of an organism that the file does not name: 1 reaction.

Boundary reactions, boundary, leaves the system: D-Glucose_C6H12O6.

Subsystem: Glucose Transporter/Exchange